Pathway figure: Methionine cycle pathway highlighting key metabolites, enzymes, and inhibitors
Paper: Regulation of INSM1 Gene Expression and Neuroendocrine Differentiation in High-Risk Neuroblastoma. Chiachen Chen, et al. Biology (Basel). 2026 Jan;15(1). PMC12784908, F2
Text mining of the figure suggests these Homo sapiens genes: MAT2A, EZH2, MTR, ADK

Caption: Schematic representation of the methionine cycle pathway highlighting key metabolites, enzymes, and inhibitors. The diagram illustrates the reversible reaction catalyzed by S-adenosylhomocysteine hydrolase (SAHH) and the inhibition of methionine adenosyl-transferase II alpha (MAT2α), a SAM-dependent methyltransferase (shown by flow symbol). Metabolites involved in the pathway shown in red include methionine, S-adenosylmethionine (SAM), S-adenosylhomocysteine (SAH), homocysteine, adenosine, ATP, inorganic phosphate (Pi), pyrophosphate (PP), tetrahydrofolate (THF), and 5-methyl-THF (5-CH3-THF) (flow symbol). Metabolic enzymes shown in green include 5′-nucleotidase (5-NT), adenosine kinase (ADK), SAHH (SAH hydrolase), EZH2 (histone methyltransferase), LSD1 (histone demethylase), MAT2α, and methionine synthase (MTR). Enzyme inhibitors shown in blue (block symbol) include 5′-iodotubercidin (5′-IT, ADK inhibitor), DZNep-HCl (SAHH inhibitor), and FIDAS-5 (MAT2α inhibitor)
